Organism: Homo sapiens
Source: PhosphoSitePlus disease-associated sites

Proteins with other changes (1):
- BMP15 (bone morphogenetic protein 15): Y235-p mutation of site (Y235C mutation causes hypergonadotropic ovarian failure); PMID 19553676

Disease: infertility
